2,2',3,4,4',5',6-Heptabromodiphenyl ether
KEGG compound C18140
Also called: 1,2,3,5-Tetrabromo-4-(2,4,5-tribromophenoxy)-benzene; BDE 183

[Properties]
Formula: C12H3Br7O
Exact mass: 715.4468
Mol weight: 722.4796

[Cross-references]
CAS: 207122-16-5
PubChem: 96024357
ChEBI: 81537
NIKKAJI: J248.363G
